Kinetic measurements of one enzymatic reaction (part 3 of 4)
Pseudomonas aeruginosa: ornithine carbamoyltransferase (EC 2.1.3.3), arcB (P08308). Source: Allosteric regulation in Pseudomonas aeruginosa catabolic ornithine carbamoyltransferase revisited: association of concerted homotropic cooperative interactions and local heterotropic effects (PMID 9784377).
  - Carbamoyl phosphate + L-Ornithine => L-Citrulline + Phosphate; rate law Hill Cooperativity; recombinant; pH 6.8, 37 °C; S_half(Carbamoyl phosphate) 0.004 ± 0.0002 M, Vmax 3.611e-06 ± 2.778e-07 mol s^-1 g^-1, Hill coefficient(Carbamoyl phosphate) 4.1 ± 0.2, concentration(L-Ornithine) 0.01 M, concentration(Carbamoyl phosphate) 0 to 0.01 M
  - Carbamoyl phosphate + L-Ornithine => Phosphate + L-Citrulline; rate law Hill Cooperativity; recombinant; pH 6.8, 37 °C; concentration(L-Ornithine) 0.01 M, concentration(Phosphate) 0.005 M, S_half(Carbamoyl phosphate) 0.0012 ± 0.0001 M, concentration(Carbamoyl phosphate) 0 to 0.01 M, Vmax 3.611e-06 ± 2.778e-07 mol s^-1 g^-1, Hill coefficient(Carbamoyl phosphate) 1 ± 0.05
  - L-Ornithine + Carbamoyl phosphate => L-Citrulline + Phosphate; rate law Hill Cooperativity; recombinant; pH 6.8, 37 °C; concentration(Carbamoyl phosphate) 0 to 0.01 M, concentration(L-Ornithine) 0.01 M, Vmax 3.611e-06 ± 2.778e-07 mol s^-1 g^-1, concentration(Phosphate) 0.01 M, S_half(Carbamoyl phosphate) 0.001 ± 0.0001 M, Hill coefficient(Carbamoyl phosphate) 1 ± 0.05
  - Carbamoyl phosphate + L-Ornithine => Phosphate + L-Citrulline; rate law Hill Cooperativity; recombinant; pH 6.8, 37 °C; Hill coefficient(Carbamoyl phosphate) 1 ± 0.05, Vmax 3.611e-06 ± 2.778e-07 mol s^-1 g^-1, concentration(Carbamoyl phosphate) 0 to 0.01 M, concentration(L-Ornithine) 0.01 M, S_half(Carbamoyl phosphate) 0.0033 ± 0.0002 M, concentration(Phosphate) 0.05 M
  - L-Ornithine + Carbamoyl phosphate => Phosphate + L-Citrulline; rate law Hill Cooperativity; recombinant; pH 6.8, 37 °C; concentration(L-Ornithine) 0.01 M, S_half(Carbamoyl phosphate) 0.0028 ± 0.0002 M, Vmax 3.611e-06 ± 2.778e-07 mol s^-1 g^-1, Hill coefficient(Carbamoyl phosphate) 1.3 ± 0.1, concentration(Diphosphate) 0.0025 M, concentration(Carbamoyl phosphate) 0 to 0.01 M
  - L-Ornithine + Carbamoyl phosphate => L-Citrulline + Phosphate; rate law Hill Cooperativity; recombinant; pH 6.8, 37 °C; concentration(L-Citrulline) 0 to 0.01 M, concentration(L-Ornithine) 0.01 M, Vmax 3.611e-06 ± 2.778e-07 mol s^-1 g^-1, concentration(Diphosphate) 0.005 M, S_half(Carbamoyl phosphate) 0.0045 ± 0.0002 M, Hill coefficient(Carbamoyl phosphate) 1 ± 0.05
  - L-Ornithine + Carbamoyl phosphate => L-Citrulline + Phosphate; rate law Hill Cooperativity; recombinant; pH 6.8, 37 °C; concentration(Carbamoyl phosphate) 0 to 0.01 M, Vmax 3.611e-06 ± 2.778e-07 mol s^-1 g^-1, concentration(Diphosphate) 0.01 M, S_half(Carbamoyl phosphate) 0.0069 ± 0.0002 M, concentration(L-Ornithine) 0.01 M, Hill coefficient(Carbamoyl phosphate) 1 ± 0.05
  - L-Ornithine + Carbamoyl phosphate => L-Citrulline + Phosphate; rate law Hill Cooperativity; recombinant; pH 6.8, 37 °C; concentration(Arsenate) 0.01 M, Vmax 3.611e-06 ± 2.778e-07 mol s^-1 g^-1, Hill coefficient(Carbamoyl phosphate) 1.2 ± 0.05, concentration(Carbamoyl phosphate) 0 to 0.01 M, concentration(L-Ornithine) 0.01 M, S_half(Carbamoyl phosphate) 0.0013 ± 0.0001 M
  - L-Ornithine + Carbamoyl phosphate => Phosphate + L-Citrulline; rate law Hill Cooperativity; recombinant; pH 6.8, 37 °C; concentration(L-Ornithine) 0.01 M, concentration(Carbamoyl phosphate) 0 to 0.01 M, Vmax 3.611e-06 ± 2.778e-07 mol s^-1 g^-1, S_half(Carbamoyl phosphate) 0.0012 ± 0.0001 M, Hill coefficient(Carbamoyl phosphate) 1 ± 0.05, concentration(Arsenate) 0.02 M
  - Carbamoyl phosphate + L-Ornithine => L-Citrulline + Phosphate; rate law Hill Cooperativity; recombinant; pH 6.8, 37 °C; concentration(Carbamoyl phosphate) 0 to 0.01 M, Hill coefficient(Carbamoyl phosphate) 1.5 ± 0.1, Vmax 3.611e-06 ± 2.778e-07 mol s^-1 g^-1, concentration(Phosphonoacetyl-L-ornithine) 5e-06 M, concentration(L-Ornithine) 0.01 M, S_half(Carbamoyl phosphate) 0.008 ± 0.0002 M
  - L-Ornithine + Carbamoyl phosphate => Phosphate + L-Citrulline; rate law Hill Cooperativity; recombinant; pH 6.8, 37 °C; Hill coefficient(Carbamoyl phosphate) 2.5 ± 0.1, concentration(L-Ornithine) 0.01 M, S_half(Carbamoyl phosphate) 0.00125 ± 0.0001 M, Vmax 3.611e-06 ± 2.778e-07 mol s^-1 g^-1, concentration(Carbamoyl phosphate) 0 to 0.01 M, concentration(AMP) 0.01 M
  - L-Ornithine + Carbamoyl phosphate => L-Citrulline + Phosphate; rate law Hill Cooperativity; recombinant; pH 6.8, 37 °C; S_half(Carbamoyl phosphate) 0.0005 ± 5e-05 M, Vmax 3.611e-06 ± 2.778e-07 mol s^-1 g^-1, concentration(AMP) 0.025 M, concentration(L-Ornithine) 0.01 M, Hill coefficient(Carbamoyl phosphate) 2.5 ± 0.1, concentration(Carbamoyl phosphate) 0 to 0.01 M
  - L-Ornithine + Carbamoyl phosphate => L-Citrulline + Phosphate; rate law Hill Cooperativity; recombinant; pH 6.8, 37 °C; concentration(Spermidine) 0.02 M, concentration(Carbamoyl phosphate) 0 to 0.01 M, Hill coefficient(Carbamoyl phosphate) 4.5 ± 0.2, concentration(L-Ornithine) 0.01 M, S_half(Carbamoyl phosphate) 0.011 ± 0.001 M, Vmax 3.611e-06 ± 2.778e-07 mol s^-1 g^-1
  - Carbamoyl phosphate + L-Ornithine => L-Citrulline + Phosphate; rate law Hill Cooperativity; recombinant; pH 6.8, 37 °C; concentration(Carbamoyl phosphate) 0 to 0.01 M, concentration(AMP) 0.025 M, concentration(L-Ornithine) 0.01 M, concentration(Diphosphate) 0.005 M, Hill coefficient(Carbamoyl phosphate) 1 ± 0.05, Vmax 3.611e-06 ± 2.778e-07 mol s^-1 g^-1, S_half(Carbamoyl phosphate) 0.0028 ± 0.0002 M
  - Carbamoyl phosphate + L-Ornithine => Phosphate + L-Citrulline; rate law Hill Cooperativity; recombinant; pH 6.8, 37 °C; Vmax 3.611e-06 ± 2.778e-07 mol s^-1 g^-1, concentration(AMP) 0.01 M, concentration(Carbamoyl phosphate) 0 to 0.01 M, concentration(Phosphate) 0.01 M, Hill coefficient(Carbamoyl phosphate) 1 ± 0.05, concentration(L-Ornithine) 0.01 M, S_half(Carbamoyl phosphate) 0.00045 ± 5e-05 M
  - L-Ornithine + Carbamoyl phosphate => Phosphate + L-Citrulline; rate law Hill Cooperativity; recombinant; pH 6.8, 37 °C; S_half(Carbamoyl phosphate) 0.0015 ± 0.0001 M, concentration(Carbamoyl phosphate) 0 to 0.01 M, concentration(AMP) 0.01 M, concentration(Spermidine) 0.02 M, Vmax 3.611e-06 ± 2.778e-07 mol s^-1 g^-1, Hill coefficient(Carbamoyl phosphate) 2.8 ± 0.3, concentration(L-Ornithine) 0.01 M
  - L-Ornithine + Carbamoyl phosphate => Phosphate + L-Citrulline; rate law Hill Cooperativity; recombinant; pH 6.8, 37 °C; S_half(Carbamoyl phosphate) 0.0066 ± 0.0003 M, concentration(Diphosphate) 0.005 M, concentration(Carbamoyl phosphate) 0 to 0.01 M, Hill coefficient(Carbamoyl phosphate) 2.4 ± 0.2, Vmax 3.611e-06 ± 2.778e-07 mol s^-1 g^-1, concentration(Spermidine) 0.02 M, concentration(L-Ornithine) 0.01 M
  - L-Ornithine + Carbamoyl phosphate => Phosphate + L-Citrulline; rate law Hill Cooperativity; recombinant; pH 6.8, 37 °C; S_half(Carbamoyl phosphate) 0.003 ± 0.0002 M, Vmax 3.611e-06 ± 2.778e-07 mol s^-1 g^-1, concentration(Diphosphate) 0.005 M, Hill coefficient(Carbamoyl phosphate) 1 ± 0.05, concentration(L-Ornithine) 0.01 M, concentration(Phosphate) 0.01 M, concentration(Carbamoyl phosphate) 0 to 0.01 M
  - L-Ornithine + Carbamoyl phosphate => Phosphate + L-Citrulline; S_half(Carbamoyl phosphate) 0.00012 ± 1e-05 M, concentration(Carbamoyl phosphate) 0 to 0.01 M, Vmax 6.944e-06 ± 5.556e-07 mol s^-1 g^-1, concentration(L-Ornithine) 0.01 M, Hill coefficient(Carbamoyl phosphate) 1 ± 0.05
  - L-Ornithine + Carbamoyl phosphate => L-Citrulline + Phosphate; Hill coefficient(Carbamoyl phosphate) 1 ± 0.05, concentration(L-Ornithine) 0.01 M, concentration(Phosphate) 0.002 M, concentration(Carbamoyl phosphate) 0 to 0.01 M, S_half(Carbamoyl phosphate) 8e-05 ± 1e-05 M, Vmax 6.944e-06 ± 5.556e-07 mol s^-1 g^-1
  - L-Ornithine + Carbamoyl phosphate => Phosphate + L-Citrulline; Vmax 6.944e-06 ± 5.556e-07 mol s^-1 g^-1, Hill coefficient(Carbamoyl phosphate) 1 ± 0.05, concentration(L-Ornithine) 0.01 M, concentration(Carbamoyl phosphate) 0 to 0.01 M, S_half(Carbamoyl phosphate) 0.0003 ± 5e-05 M, concentration(Phosphate) 0.01 M
  - Carbamoyl phosphate + L-Ornithine => Phosphate + L-Citrulline; Hill coefficient(Carbamoyl phosphate) 1 ± 0.05, concentration(Carbamoyl phosphate) 0 to 0.01 M, Vmax 6.944e-06 ± 5.556e-07 mol s^-1 g^-1, concentration(L-Ornithine) 0.01 M, S_half(Carbamoyl phosphate) 0.00085 ± 5e-05 M, concentration(Phosphate) 0.02 M
  - L-Ornithine + Carbamoyl phosphate => Phosphate + L-Citrulline; concentration(L-Ornithine) 0.01 M, S_half(Carbamoyl phosphate) 7e-05 ± 1e-05 M, Hill coefficient(Carbamoyl phosphate) 1 ± 0.05, concentration(Arsenate) 0.01 M, Vmax 6.944e-06 ± 5.556e-07 mol s^-1 g^-1, concentration(Carbamoyl phosphate) 0 to 0.01 M
  - L-Ornithine + Carbamoyl phosphate => L-Citrulline + Phosphate; S_half(Carbamoyl phosphate) 0.00027 ± 6e-05 M, concentration(Carbamoyl phosphate) 0 to 0.01 M, concentration(L-Ornithine) 0.01 M, concentration(Pyrophosphate) 0.001 M, Hill coefficient(Carbamoyl phosphate) 1 ± 0.05, Vmax 6.944e-06 ± 5.556e-07 mol s^-1 g^-1
  - L-Ornithine + Carbamoyl phosphate => Phosphate + L-Citrulline; Hill coefficient(Carbamoyl phosphate) 1 ± 0.05, S_half(Carbamoyl phosphate) 0.0016 ± 0.0001 M, concentration(L-Ornithine) 0.01 M, concentration(Pyrophosphate) 0.01 M, Vmax 6.944e-06 ± 5.556e-07 mol s^-1 g^-1, concentration(Carbamoyl phosphate) 0 to 0.01 M
  - L-Ornithine + Carbamoyl phosphate => L-Citrulline + Phosphate; Vmax 6.944e-06 ± 5.556e-07 mol s^-1 g^-1, Hill coefficient(Carbamoyl phosphate) 1 ± 0.05, S_half(Carbamoyl phosphate) 0.0029 ± 0.0002 M, concentration(L-Ornithine) 0.01 M, concentration(Carbamoyl phosphate) 0 to 0.01 M, concentration(Pyrophosphate) 0.02 M
  - Carbamoyl phosphate + L-Ornithine => L-Citrulline + Phosphate; Vmax 6.944e-06 ± 5.556e-07 mol s^-1 g^-1, concentration(Carbamoyl phosphate) 0 to 0.01 M, Hill coefficient(Carbamoyl phosphate) 1 ± 0.05, concentration(AMP) 0.01 M, S_half(Carbamoyl phosphate) 6e-05 ± 1e-05 M, concentration(L-Ornithine) 0.01 M
  - L-Ornithine + Carbamoyl phosphate => L-Citrulline + Phosphate; Hill coefficient(Carbamoyl phosphate) 1 ± 0.05, S_half(Carbamoyl phosphate) 0.0055 ± 0.0002 M, concentration(Phosphonoacetyl-L-ornithine) 5e-05 M, Vmax 6.944e-06 ± 5.556e-07 mol s^-1 g^-1, concentration(Carbamoyl phosphate) 0 to 0.01 M, concentration(L-Ornithine) 0.01 M
  - L-Ornithine + Carbamoyl phosphate => L-Citrulline + Phosphate; S_half(Carbamoyl phosphate) 0.0004 ± 4e-05 M, Vmax 6.944e-06 ± 5.556e-07 mol s^-1 g^-1, Hill coefficient(Carbamoyl phosphate) 1 ± 0.05, concentration(L-Ornithine) 0.01 M, concentration(Spermidine) 0.02 M, concentration(Carbamoyl phosphate) 0 to 0.01 M
  - Carbamoyl phosphate + L-Ornithine => L-Citrulline + Phosphate; Vmax 2.444e-06 ± 4.167e-07 mol s^-1 g^-1, concentration(L-Ornithine) 0.01 M, concentration(Carbamoyl phosphate) 0 to 0.01 M, Hill coefficient(Carbamoyl phosphate) 1.6 ± 0.1, S_half(Carbamoyl phosphate) 0.0011 ± 0.0001 M
  - L-Ornithine + Carbamoyl phosphate => Phosphate + L-Citrulline; concentration(Phosphate) 0.01 M, concentration(Carbamoyl phosphate) 0 to 0.01 M, S_half(Carbamoyl phosphate) 0.00016 ± 2e-05 M, concentration(L-Ornithine) 0.01 M, Vmax 2.444e-06 ± 4.167e-07 mol s^-1 g^-1, Hill coefficient(Carbamoyl phosphate) 1 ± 0.05
  - Carbamoyl phosphate + L-Ornithine => L-Citrulline + Phosphate; concentration(Arsenate) 0.01 M, S_half(Carbamoyl phosphate) 0.0002 ± 5e-05 M, Hill coefficient(Carbamoyl phosphate) 1 ± 0.05, Vmax 2.444e-06 ± 4.167e-07 mol s^-1 g^-1, concentration(L-Ornithine) 0.01 M, concentration(Carbamoyl phosphate) 0 to 0.01 M
  - Carbamoyl phosphate + L-Ornithine => Phosphate + L-Citrulline; S_half(Carbamoyl phosphate) 0.0013 ± 0.0001 M, concentration(Carbamoyl phosphate) 0 to 0.01 M, concentration(Pyrophosphate) 0.01 M, Vmax 2.444e-06 ± 4.167e-07 mol s^-1 g^-1, Hill coefficient(Carbamoyl phosphate) 1 ± 0.05, concentration(L-Ornithine) 0.01 M
  - L-Ornithine + Carbamoyl phosphate => Phosphate + L-Citrulline; concentration(Carbamoyl phosphate) 0 to 0.01 M, concentration(L-Ornithine) 0.01 M, Hill coefficient(Carbamoyl phosphate) 1.6 ± 0.1, concentration(AMP) 0.01 M, S_half(Carbamoyl phosphate) 0.0002 ± 5e-05 M, Vmax 2.444e-06 ± 4.167e-07 mol s^-1 g^-1
  - Carbamoyl phosphate + L-Ornithine => L-Citrulline + Phosphate; concentration(Carbamoyl phosphate) 0 to 0.01 M, Hill coefficient(Carbamoyl phosphate) 1 ± 0.05, concentration(L-Ornithine) 0.01 M, Vmax 2.444e-06 ± 4.167e-07 mol s^-1 g^-1, S_half(Carbamoyl phosphate) 0.0062 ± 0.0002 M, concentration(Phosphonoacetyl-L-ornithine) 5e-06 M
  - Carbamoyl phosphate + L-Ornithine => Phosphate + L-Citrulline; S_half(Carbamoyl phosphate) 0.0025 ± 0.0002 M, concentration(Carbamoyl phosphate) 0 to 0.01 M, concentration(Spermidine) 0.02 M, Hill coefficient(Carbamoyl phosphate) 1.6 ± 0.1, concentration(L-Ornithine) 0.01 M, Vmax 2.444e-06 ± 4.167e-07 mol s^-1 g^-1
Pseudomonas aeruginosa: ornithine carbamoyltransferase (EC 2.1.3.3), argF (P11724). Source: Catabolic ornithine carbamoyltransferase of Pseudomonas aeruginosa (PMID 8168544).
  - L-Ornithine + Carbamoyl phosphate => L-Citrulline + Phosphate; rate law Hill Cooperativity; recombinant; pH 6.7, 37 °C; concentration(Carbamoyl phosphate) 0 to 0.01 M, concentration(L-Ornithine) 0.01 M, Hill coefficient(Carbamoyl phosphate) 3.4 ± 0.1, S_half(Carbamoyl phosphate) 0.0029 ± 0.0002 M, Vmax 0.003722 ± 0.0001389 mol s^-1 g^-1
  - Carbamoyl phosphate + L-Ornithine => Phosphate + L-Citrulline; activated by Phosphate; rate law Hill Cooperativity; recombinant; pH 6.7, 37 °C; Vmax 0.003333 ± 0.0001389 mol s^-1 g^-1, concentration(Carbamoyl phosphate) 0 to 0.005 M, concentration(L-Ornithine) 0.01 M, EC50(Phosphate) 0.0006 ± 5e-05 M, concentration(Phosphate) 0.005 M, Hill coefficient(Carbamoyl phosphate) 1 ± 0.05, S_half(Carbamoyl phosphate) 0.00045 ± 5e-05 M
  - L-Ornithine + Carbamoyl phosphate => Phosphate + L-Citrulline; inhibited by Spermidine; rate law Hill Cooperativity; recombinant; pH 6.7, 37 °C; IC50(Spermidine) 0.0037 ± 0.0003 M, Vmax 0.003611 ± 0.0002778 mol s^-1 g^-1, concentration(L-Ornithine) 0.01 M, Hill coefficient(Carbamoyl phosphate) 4.6 ± 0.5, concentration(Spermidine) 0.02 M, S_half(Carbamoyl phosphate) 0.0086 ± 0.0005 M, concentration(Carbamoyl phosphate) 0 to 0.014 M
  - L-Ornithine + Carbamoyl phosphate => Phosphate + L-Citrulline; inhibited by Spermidine; rate law Hill Cooperativity; recombinant; pH 6.7, 37 °C; concentration(Carbamoyl phosphate) 0 to 0.014 M, Vmax 0.002833 ± 5.556e-05 mol s^-1 g^-1, concentration(L-Ornithine) 0.01 M, S_half(Carbamoyl phosphate) 0.0041 ± 0.0002 M, IC50(Spermidine) 0.0165 ± 0.0015 M, concentration(Spermidine) 0.02 M, Hill coefficient(Carbamoyl phosphate) 2 ± 0.2
  - Carbamoyl phosphate + L-Ornithine => L-Citrulline + Phosphate; activated by AMP; rate law Hill Cooperativity; recombinant; pH 6.7, 37 °C; concentration(AMP) 0.01 M, S_half(Carbamoyl phosphate) 0.0009 ± 0.0001 M, Hill coefficient(Carbamoyl phosphate) 1.5 ± 0.1, concentration(L-Ornithine) 0.01 M, EC50(AMP) 0.001 ± 0.0001 M, Vmax 0.002833 ± 2.778e-05 mol s^-1 g^-1, concentration(Carbamoyl phosphate) 0 to 0.005 M
  - L-Ornithine + Carbamoyl phosphate => Phosphate + L-Citrulline; activated by Phosphate; rate law Hill Cooperativity; recombinant; pH 6.7, 37 °C; concentration(Carbamoyl phosphate) 0 to 0.005 M, EC50(Phosphate) 0.0004 ± 3e-05 M, Hill coefficient(Carbamoyl phosphate) 1 ± 0.05, concentration(L-Ornithine) 0.01 M, concentration(Phosphate) 0.005 M, S_half(Carbamoyl phosphate) 0.00035 ± 5e-05 M, Vmax 0.003194 ± 0.0001389 mol s^-1 g^-1
  - L-Ornithine + Carbamoyl phosphate => L-Citrulline + Phosphate; rate law Hill Cooperativity; recombinant; pH 6.7, 37 °C; concentration(Carbamoyl phosphate) 0 to 0.01 M, S_half(Carbamoyl phosphate) 0.002 ± 0.0001 M, Hill coefficient(Carbamoyl phosphate) 1.9 ± 0.1, concentration(L-Ornithine) 0.01 M, Vmax 0.003139 ± 0.0001389 mol s^-1 g^-1
  - Carbamoyl phosphate + L-Ornithine => L-Citrulline + Phosphate; rate law Hill Cooperativity; recombinant; pH 6.7, 37 °C; S_half(Carbamoyl phosphate) 0.0101 ± 0.0005 M, Vmax 0.005694 ± 0.0001944 mol s^-1 g^-1, Hill coefficient(Carbamoyl phosphate) 1.9 ± 0.1, concentration(L-Ornithine) 0.01 M, concentration(Carbamoyl phosphate) 0 to 0.01 M
  - L-Ornithine + Carbamoyl phosphate => L-Citrulline + Phosphate; activated by Phosphate; rate law Hill Cooperativity; recombinant; pH 6.7, 37 °C; concentration(L-Ornithine) 0.01 M, concentration(Phosphate) 0.005 M, EC50(Phosphate) 0.0019 ± 0.00015 M, Hill coefficient(Carbamoyl phosphate) 1 ± 0.05, Vmax 0.005694 ± 0.0001944 mol s^-1 g^-1, S_half(Carbamoyl phosphate) 0.0024 ± 0.00015 M, concentration(Carbamoyl phosphate) 0 to 0.005 M
  - Carbamoyl phosphate + L-Ornithine => Phosphate + L-Citrulline; activated by AMP; rate law Hill Cooperativity; recombinant; pH 6.7, 37 °C; Vmax 0.005361 ± 0.0003333 mol s^-1 g^-1, S_half(Carbamoyl phosphate) 0.00075 ± 5e-05 M, concentration(L-Ornithine) 0.01 M, concentration(AMP) 0.01 M, concentration(Carbamoyl phosphate) 0 to 0.005 M, Hill coefficient(Carbamoyl phosphate) 1.3 ± 0.05, EC50(AMP) 0.0019 ± 0.0002 M
  - L-Ornithine + Carbamoyl phosphate => L-Citrulline + Phosphate; inhibited by Spermidine; rate law Hill Cooperativity; recombinant; pH 6.7, 37 °C; Vmax 0.005028 ± 0.0004167 mol s^-1 g^-1, concentration(L-Ornithine) 0.01 M, concentration(Spermidine) 0.02 M, IC50(Spermidine) 0.0117 ± 0.001 M, Hill coefficient(Carbamoyl phosphate) 2.3 ± 0.1, S_half(Carbamoyl phosphate) 0.0198 ± 0.0015 M, concentration(Carbamoyl phosphate) 0 to 0.014 M
  - Carbamoyl phosphate + L-Ornithine => L-Citrulline + Phosphate; inhibited by Spermidine; rate law Hill Cooperativity; recombinant; pH 6.7, 37 °C; S_half(Carbamoyl phosphate) 0.025 ± 0.002 M, concentration(L-Ornithine) 0.01 M, concentration(Spermidine) 0.02 M, IC50(Spermidine) 0.04 ± 0.001 M, concentration(Carbamoyl phosphate) 0 to 0.014 M, Vmax 0.0001222 ± 1.111e-05 mol s^-1 g^-1, Hill coefficient(Carbamoyl phosphate) 2.4 ± 0.2
  - L-Ornithine + Carbamoyl phosphate => L-Citrulline + Phosphate; activated by AMP; rate law Hill Cooperativity; recombinant; pH 6.7, 37 °C; Vmax 0.0002028 ± 1.389e-05 mol s^-1 g^-1, S_half(Carbamoyl phosphate) 0.004 ± 0.0004 M, concentration(AMP) 0.01 M, concentration(Carbamoyl phosphate) 0 to 0.005 M, EC50(AMP) 0.006 ± 0.0005 M, concentration(L-Ornithine) 0.01 M, Hill coefficient(Carbamoyl phosphate) 1.6 ± 0.1
  - Carbamoyl phosphate + L-Ornithine => Phosphate + L-Citrulline; rate law Hill Cooperativity; recombinant; pH 6.7, 37 °C; EC50(Phosphate) 0.004 ± 0.0002 M, concentration(Carbamoyl phosphate) 0 to 0.005 M, Hill coefficient(Carbamoyl phosphate) 1.7 ± 0.1, concentration(Phosphate) 0.005 M, concentration(L-Ornithine) 0.01 M, Vmax 0.0002111 ± 1.389e-05 mol s^-1 g^-1, S_half(Carbamoyl phosphate) 0.0067 ± 0.0005 M
  - Carbamoyl phosphate + L-Ornithine => Phosphate + L-Citrulline; rate law Hill Cooperativity; recombinant; pH 6.7, 37 °C; S_half(Carbamoyl phosphate) 0.0085 ± 0.0005 M, Hill coefficient(Carbamoyl phosphate) 1.8 ± 0.1, Vmax 0.0001806 ± 1.389e-05 mol s^-1 g^-1, concentration(Carbamoyl phosphate) 0 to 0.01 M, concentration(L-Ornithine) 0.01 M
  - L-Ornithine + Carbamoyl phosphate => Phosphate + L-Citrulline; rate law Hill Cooperativity; recombinant; pH 6.7, 37 °C; concentration(L-Ornithine) 0.01 M, Vmax 0.003889 ± 0.0001389 mol s^-1 g^-1, concentration(Phosphate) 0.005 M, concentration(Carbamoyl phosphate) 0 to 0.005 M, S_half(Carbamoyl phosphate) 0.0003 ± 5e-05 M, EC50(Phosphate) 0.00032 ± 2e-05 M, Hill coefficient(Carbamoyl phosphate) 1.7 ± 0.1
  - Carbamoyl phosphate + L-Ornithine => Phosphate + L-Citrulline; activated by AMP; rate law Hill Cooperativity; recombinant; pH 6.7, 37 °C; concentration(AMP) 0.01 M, S_half(Carbamoyl phosphate) 0.0004 ± 5e-05 M, Vmax 0.004056 ± 2.778e-05 mol s^-1 g^-1, Hill coefficient(Carbamoyl phosphate) 2.8 ± 0.2, concentration(Carbamoyl phosphate) 0 to 0.005 M, concentration(L-Ornithine) 0.01 M, EC50(AMP) 0.0012 ± 0.0001 M
  - Carbamoyl phosphate + L-Ornithine => Phosphate + L-Citrulline; inhibited by Spermidine; rate law Hill Cooperativity; recombinant; pH 6.7, 37 °C; concentration(L-Ornithine) 0.01 M, Hill coefficient(Carbamoyl phosphate) 5 ± 0.4, Vmax 0.003917 ± 2.778e-05 mol s^-1 g^-1, IC50(Spermidine) 0.00125 ± 0.001 M, S_half(Carbamoyl phosphate) 0.0049 ± 0.0002 M, concentration(Carbamoyl phosphate) 0 to 0.014 M, concentration(Spermidine) 0.02 M
  - Carbamoyl phosphate + L-Ornithine => L-Citrulline + Phosphate; rate law Hill Cooperativity; recombinant; pH 6.7, 37 °C; Km(L-Ornithine) 0.0008 ± 5e-05 M, concentration(Carbamoyl phosphate) 0.02 M, concentration(L-Ornithine) 0 to 0.01 M
  - Carbamoyl phosphate + L-Ornithine => Phosphate + L-Citrulline; rate law Hill Cooperativity; recombinant; pH 6.7, 37 °C; concentration(L-Ornithine) 0 to 0.01 M, concentration(Carbamoyl phosphate) 0.02 M, Km(L-Ornithine) 0.0011 ± 0.0001 M
  - L-Ornithine + Carbamoyl phosphate => L-Citrulline + Phosphate; rate law Hill Cooperativity; recombinant; pH 6.7, 37 °C; Km(L-Ornithine) 0.0016 ± 0.0001 M, concentration(L-Ornithine) 0 to 0.01 M, concentration(Carbamoyl phosphate) 0.02 M
  - L-Ornithine + Carbamoyl phosphate => L-Citrulline + Phosphate; rate law Hill Cooperativity; recombinant; pH 6.7, 37 °C; concentration(L-Ornithine) 0 to 0.01 M, Km(L-Ornithine) 0.0015 ± 0.0001 M, concentration(Carbamoyl phosphate) 0.02 M
  - L-Ornithine + Carbamoyl phosphate => Phosphate + L-Citrulline; rate law Hill Cooperativity; recombinant; pH 6.7, 37 °C; concentration(L-Ornithine) 0 to 0.01 M, Km(L-Ornithine) 0.0014 ± 0.0001 M, concentration(Carbamoyl phosphate) 0.02 M
Pseudomonas putida: ornithine carbamoyltransferase (EC 2.1.3.3).
  - Carbamoyl phosphate + L-Ornithine => L-Citrulline + Phosphate; rate law Competitive inhibition; pH 6.8, 30 °C; Ki(L-2,4-Diaminobutanoate) 0.002 ± 0.0002 M, concentration(Carbamoyl phosphate) 0.002 M
  - Carbamoyl phosphate + L-Ornithine => Phosphate + L-Citrulline; rate law Random Bi Bi; pH 6.8, 30 °C; Ki(Phosphate) 0.021 ± 0.0003 M, Km(Carbamoyl phosphate) 7.3e-05 ± 5e-05 M, Km(L-Citrulline) 0.0053 ± 0.0016 M, Km(L-Ornithine) 0.001 ± 0.0002 M, Ki(Carbamoyl phosphate) 3.5e-05 ± 1.5e-05 M
Pseudomonas putida: ornithine carbamoyltransferase (EC 2.1.3.3), arcB (P11727). Source: Anabolic ornithine carbamoyltransferase of Escherichia coli and catabolic ornithine carbamoyltransferase of Pseudomonas putida (PMID 359326).
  - L-Ornithine + Carbamoyl phosphate => L-Citrulline + Phosphate; inhibited by Norvaline; rate law Competitive inhibition; pH 6.8, 30 °C; Ki(Norvaline) 6.5e-05 ± 5e-06 M, concentration(Carbamoyl phosphate) 0.002 M
  - Carbamoyl phosphate + L-Ornithine => Phosphate + L-Citrulline; inhibited by L-Leucine; rate law Competitive inhibition; pH 6.8, 30 °C; Ki(L-Leucine) 0.0038 ± 0.0002 M, concentration(Carbamoyl phosphate) 0.002 M
  - Carbamoyl phosphate + L-Ornithine => L-Citrulline + Phosphate; inhibited by Glycine; rate law Competitive inhibition; pH 6.8, 30 °C; Ki(Glycine) 0.0059 ± 0.0006 M, concentration(Carbamoyl phosphate) 0.002 M
  - L-Ornithine + Carbamoyl phosphate => Phosphate + L-Citrulline; inhibited by L-Alanine; rate law Competitive inhibition; pH 6.8, 30 °C; concentration(Carbamoyl phosphate) 0.002 M, Ki(L-Alanine) 0.006 ± 0.0005 M
  - Carbamoyl phosphate + L-Ornithine => L-Citrulline + Phosphate; inhibited by Valine; rate law Competitive inhibition; pH 6.8, 30 °C; Ki(Valine) 0.022 ± 0.002 M, concentration(Carbamoyl phosphate) 0.002 M
  - Carbamoyl phosphate + L-Ornithine => L-Citrulline + Phosphate; inhibited by Isoleucine; rate law Competitive inhibition; pH 6.8, 30 °C; Ki(Isoleucine) 0.0225 ± 0.0005 M, concentration(Carbamoyl phosphate) 0.002 M
  - Carbamoyl phosphate + L-Ornithine => L-Citrulline + Phosphate; inhibited by Serine; rate law Competitive inhibition; pH 6.8, 30 °C; Ki(Serine) 0.0285 ± 0.002 M, concentration(Carbamoyl phosphate) 0.002 M
  - Carbamoyl phosphate + L-Ornithine => L-Citrulline + Phosphate; inhibited by Methionine; rate law Competitive inhibition; pH 6.8, 30 °C; concentration(Carbamoyl phosphate) 0.002 M, Ki(Methionine) 0.0325 ± 0.002 M
  - Carbamoyl phosphate + L-Ornithine => L-Citrulline + Phosphate; inhibited by Asparagine; rate law Competitive inhibition; pH 6.8, 30 °C; concentration(Carbamoyl phosphate) 0.002 M, Ki(Asparagine) 0.0635 ± 0.004 M
  - L-Ornithine + Carbamoyl phosphate => Phosphate + L-Citrulline; inhibited by Arginine; rate law Competitive inhibition; pH 6.8, 30 °C; Ki(Arginine) 0.067 ± 0.005 M, concentration(Carbamoyl phosphate) 0.002 M
  - L-Ornithine + Carbamoyl phosphate => L-Citrulline + Phosphate; inhibited by Lysine; rate law Competitive inhibition; pH 6.8, 30 °C; Ki(Lysine) 0.14 ± 0.015 M, concentration(Carbamoyl phosphate) 0.002 M
  - L-Ornithine + Carbamoyl phosphate => L-Citrulline + Phosphate; rate law Competitive product inhibition; pH 6.8, 30 °C; concentration(Carbamoyl phosphate) 0.0005 to 0.0025 M, concentration(L-Ornithine) 0.005 M, Ki(Phosphate) 0.021 ± 0.002 M, concentration(Phosphate) 0.05 to 0.2 M
  - Carbamoyl phosphate + L-Ornithine => Phosphate + L-Citrulline; inhibited by Arsenate; rate law Competitive inhibition; pH 6.8, 30 °C; Ki(Arsenate) 0.085 ± 0.005 M, concentration(L-Ornithine) 0.005 M
  - Carbamoyl phosphate + L-Ornithine => L-Citrulline + Phosphate; rate law Competitive product inhibition; pH 6.8, 30 °C; Ki(L-Citrulline) 0.3 ± 0.05 M, concentration(Carbamoyl phosphate) 0.01 M, concentration(Phosphate) 0.05 M
  - L-Ornithine + Carbamoyl phosphate => Phosphate + L-Citrulline; inhibited by L-2,4-Diaminobutanoate; rate law Noncompetitive inhibition; pH 6.8, 30 °C; concentration(Carbamoyl phosphate) 0.0002 to 0.002 M, concentration(Phosphate) 0.05 M, concentration(L-2,4-Diaminobutanoate) 0 to 0.02 M, Ki(L-2,4-Diaminobutanoate) 0.005 ± 0.0001 M, Ki(L-2,4-Diaminobutanoate) 0.002 ± 0.0001 M, concentration(L-Ornithine) 0.001 M
  - Carbamoyl phosphate + L-Ornithine => L-Citrulline + Phosphate; inhibited by L-2,4-Diaminobutanoate; rate law Competitive inhibition; pH 6.8, 30 °C; Ki(L-2,4-Diaminobutanoate) 0.0012 ± 5e-05 M, concentration(Carbamoyl phosphate) 0.0005 M, concentration(Phosphate) 0.05 M
  - Carbamoyl phosphate + L-Ornithine => L-Citrulline + Phosphate; inhibited by Norvaline; rate law Uncompetitive inhibition; pH 6.8, 30 °C; concentration(Carbamoyl phosphate) 0.0008 to 0.01 M, concentration(L-Ornithine) 0.005 M, concentration(Phosphate) 0.05 M, concentration(Norvaline) 0 to 0.001 M, Ki(Norvaline) 0.0002 ± 2e-05 M
  - L-Ornithine + Carbamoyl phosphate => L-Citrulline + Phosphate; inhibited by Norvaline; rate law Uncompetitive inhibition; pH 6.8, 30 °C; Ki(Norvaline) 6.5e-05 ± 5e-06 M, concentration(Phosphate) 0.05 M, concentration(Norvaline) 0 to 0.001 M, concentration(Carbamoyl phosphate) 0.0008 to 0.01 M, concentration(L-Ornithine) 0.001 M
  - L-Ornithine + Carbamoyl phosphate => L-Citrulline + Phosphate; inhibited by Norvaline; rate law Competitive inhibition; pH 6.8, 30 °C; Ki(Norvaline) 3e-05 ± 1e-06 M, concentration(Carbamoyl phosphate) 0.001 M, concentration(Phosphate) 0.05 M
  - L-Ornithine + Carbamoyl phosphate => Phosphate + L-Citrulline; pH 6.8, 30 °C; concentration(Phosphate) 0.05 M, concentration(Carbamoyl phosphate) 0.0008 to 0.01 M, Ki(Carbamoyl phosphate) 0.001 ± 0.0002 M, concentration(L-Ornithine) 0.0004 to 0.0025 M
Pseudomonas syringae phaseolicola: ornithine carbamoyltransferase (EC 2.1.3.3).
  - Carbamoyl phosphate + L-Ornithine => Phosphate + L-Citrulline; recombinant; pH 8.4, 25 °C; Km(L-Ornithine) 0.007 M, Km(Carbamoyl phosphate) 0.0028 M
Pseudomonas syringae phaseolicola: ornithine carbamoyltransferase (EC 2.1.3.3). Source: Kinetic Analysis of the L-Ornithine transcarbamoylase from Pseudomonas savastanoi pv. phaseolicola That Is Resistant to the Transition State Analogue (R)-Ndelta-(N'-Sulfodiaminophosphinyl)-L-ornithine (PMID 15766270).
  - L-Ornithine + Carbamoyl phosphate => L-Citrulline + Phosphate; rate law Sequential ordered Bi Bi; pH 8.5, 37 °C; Km(Carbamoyl phosphate) 9e-05 ± 4e-05 M, concentration(Carbamoyl phosphate) 0.002 to 0.01 M, Km(L-Ornithine) 0.0011 ± 0.0001 M, concentration(L-Ornithine) 0.000125 to 0.0015 M, kcat 49 ± 3 s^-1, Ki(Carbamoyl phosphate) 0.000151 ± 2.5e-05 M, Ki(L-Ornithine) 0.0019 ± 0.0011 M
  - L-Ornithine + Carbamoyl phosphate => Phosphate + L-Citrulline; inhibited by Diaminobutyric acid, Norvaline; rate law Inhibition; pH 8.5, 37 °C; concentration(L-Ornithine) 0.00025 to 0.002 M, Ki(Norvaline) 0.0017 M, Ki(Diaminobutyric acid) 0.0011 M, Ki(Phosphate) 0.0038 M, concentration(Diaminobutyric acid) 0.0001 to 0.01 M, concentration(Norvaline) 0.0001 to 0.01 M, concentration(Carbamoyl phosphate) 0.005 M
Pseudomonas syringae phaseolicola: ornithine carbamoyltransferase (EC 2.1.3.3), argF (Q02047). Source: Characterization of two ornithine carbamoyltransferases from Pseudomonas syringae pv. phaseolicola, the producer of phaseolotoxin (PMID 3592910).
  - L-Ornithine + Carbamoyl phosphate => L-Citrulline + Phosphate; recombinant; pH 8.5, 25 °C; Km(L-Ornithine) 0.007 M, Km(Carbamoyl phosphate) 0.0007 M
Rattus norvegicus: ornithine carbamoyltransferase (EC 2.1.3.3).
  - L-Ornithine + Carbamoyl phosphate => Phosphate + L-Citrulline; pH 7.4, 25 °C; concentration(Carbamoyl phosphate) 0.0001 to 0.005 M, Km(Carbamoyl phosphate) 5.1e-05 ± 1.3e-05 M, concentration(L-Ornithine) 0.005 M
Rattus norvegicus: ornithine carbamoyltransferase (EC 2.1.3.3), Otc (P00481). Source: Kinetic properties of carbamoyl-phosphate synthase (ammonia) and ornithine carbamoyltransferase in permeabilized mitochondria (PMID 1540132).
  - Carbamoyl phosphate + L-Ornithine => L-Citrulline + Phosphate; tissue liver; pH 7.4, 25 °C; concentration(L-Ornithine) 0.005 M, concentration(Carbamoyl phosphate) 0.0001 to 0.005 M, concentration(unknown compound) 0.2 to 0.5 mg/ml, Km(Carbamoyl phosphate) 0.0004 ± 4e-05 M
  - L-Ornithine + Carbamoyl phosphate => L-Citrulline + Phosphate; tissue liver; pH 7.4, 25 °C; concentration(L-Ornithine) 0.0002 to 0.0075 M, concentration(Carbamoyl phosphate) 0.01 M, concentration(unknown compound) 0.2 to 0.5 mg/ml, Km(L-Ornithine) 0.00098 ± 0.00028 M
  - Carbamoyl phosphate + L-Ornithine => L-Citrulline + Phosphate; tissue liver; pH 7.4, 25 °C; concentration(L-Ornithine) 0.0002 to 0.0075 M, concentration(Carbamoyl phosphate) 0.01 M, Km(L-Ornithine) 0.00051 ± 0.00011 M
Rattus norvegicus: ornithine carbamoyltransferase (EC 2.1.3.3), Otc (P00481). Source: A cadmium-binding protein in rat liver identified as ornithine carbamoyltransferase (PMID 3390141).
  - Carbamoyl phosphate + L-Ornithine => Phosphate + L-Citrulline; tissue liver; pH 7.7, 37 °C; concentration(Carbamoyl phosphate) 0.005 M, Km(L-Ornithine) 0.0006 M, concentration(unknown compound) 6e-05 mg/ml, concentration(L-Ornithine) 7.5e-05 to 0.005 M
  - L-Ornithine + Carbamoyl phosphate => Phosphate + L-Citrulline; tissue liver; concentration(Cadmium chloride) 1e-06 to 0.00016 M, Kd(Cadmium chloride) 7.6e-06 M
  - L-Ornithine + Carbamoyl phosphate => Phosphate + L-Citrulline; tissue liver; specific enz. activity 0.003833 mol s^-1 g^-1, concentration(Carbamoyl phosphate) 0.005 M, concentration(L-Ornithine) 0.005 M
Rattus norvegicus: ornithine carbamoyltransferase (EC 2.1.3.3), Otc (P00481). Source: Ornithine transcarbamylase of rat liver (PMID 489581).
  - Carbamoyl phosphate + L-Ornithine => L-Citrulline + Phosphate; tissue liver; rate law Michaelis-Menten; pH 7.72, 37 °C; concentration(Carbamoyl phosphate) 7e-06 to 0.001 M, Km(Carbamoyl phosphate) 2.6e-05 M, concentration(L-Ornithine) 0.0025 M, concentration(unknown compound) 5.5e-06 to 9.16e-06 mg/ml
  - L-Ornithine + Carbamoyl phosphate => Phosphate + L-Citrulline; tissue liver; rate law Michaelis-Menten; pH 7.14, 37 °C; concentration(L-Ornithine) 8e-05 to 0.01 M, Km(L-Ornithine) 0.0011 M, concentration(unknown compound) 1.83e-05 mg/ml, concentration(Carbamoyl phosphate) 0.005 M
  - L-Ornithine + Carbamoyl phosphate => Phosphate + L-Citrulline; tissue liver; rate law Michaelis-Menten; pH 7.72, 37 °C; concentration(Carbamoyl phosphate) 0.005 M, concentration(L-Ornithine) 8e-05 to 0.01 M, Km(L-Ornithine) 0.0004 M, concentration(unknown compound) 1.83e-05 mg/ml
  - L-Ornithine + Carbamoyl phosphate => Phosphate + L-Citrulline; tissue liver; rate law Michaelis-Menten; pH 8.28, 37 °C; concentration(Carbamoyl phosphate) 0.005 M, concentration(L-Ornithine) 8e-05 to 0.01 M, Km(L-Ornithine) 0.00028 M, concentration(unknown compound) 1.83e-05 mg/ml
  - Carbamoyl phosphate + L-Ornithine => Phosphate + L-Citrulline; tissue liver; inhibited by L-Norvaline; rate law Competitive inhibition; pH 7.72, 37 °C; specific enz. activity 1.667e-07 to 1.667e-06 katal l^-1, concentration(L-Ornithine) 0.005 M, concentration(Carbamoyl phosphate) 0.005 M, Ki(L-Norvaline) 7.1e-05 M
  - L-Ornithine + Carbamoyl phosphate => L-Citrulline + Phosphate; tissue liver; inhibited by L-alpha-Aminobutyrate; rate law Competitive inhibition; pH 7.72, 37 °C; concentration(Carbamoyl phosphate) 0.005 M, concentration(L-Ornithine) 0.005 M, Ki(L-alpha-Aminobutyrate) 0.00058 M, specific enz. activity 1.667e-07 to 1.667e-06 katal l^-1
  - L-Ornithine + Carbamoyl phosphate => Phosphate + L-Citrulline; tissue liver; inhibited by L-Leucine; rate law Competitive inhibition; pH 7.72, 37 °C; specific enz. activity 1.667e-07 to 1.667e-06 katal l^-1, concentration(Carbamoyl phosphate) 0.005 M, Ki(L-Leucine) 0.0012 M, concentration(L-Ornithine) 0.005 M
  - Carbamoyl phosphate + L-Ornithine => L-Citrulline + Phosphate; tissue liver; inhibited by L-Isoleucine; rate law Competitive inhibition; pH 7.72, 37 °C; Ki(L-Isoleucine) 0.0105 M, specific enz. activity 1.667e-07 to 1.667e-06 katal l^-1, concentration(L-Ornithine) 0.005 M, concentration(Carbamoyl phosphate) 0.005 M
  - L-Ornithine + Carbamoyl phosphate => L-Citrulline + Phosphate; tissue liver; inhibited by L-Valine; rate law Competitive inhibition; pH 7.72, 37 °C; Ki(L-Valine) 0.0125 M, concentration(Carbamoyl phosphate) 0.005 M, specific enz. activity 1.667e-07 to 1.667e-06 katal l^-1, concentration(L-Ornithine) 0.005 M
  - Carbamoyl phosphate + L-Ornithine => Phosphate + L-Citrulline; tissue liver; inhibited by L-Histidine; rate law Competitive inhibition; pH 7.72, 37 °C; Ki(L-Histidine) 0.04 M, specific enz. activity 1.667e-07 to 1.667e-06 katal l^-1, concentration(Carbamoyl phosphate) 0.005 M, concentration(L-Ornithine) 0.005 M
  - L-Ornithine + Carbamoyl phosphate => L-Citrulline + Phosphate; tissue liver; inhibited by L-Methionine; rate law Competitive inhibition; pH 7.72, 37 °C; concentration(L-Ornithine) 0.005 M, Ki(L-Methionine) 0.05 M, specific enz. activity 1.667e-07 to 1.667e-06 katal l^-1, concentration(Carbamoyl phosphate) 0.005 M
  - Carbamoyl phosphate + L-Ornithine => Phosphate + L-Citrulline; tissue liver; inhibited by L-Glutamine; rate law Competitive inhibition; pH 7.72, 37 °C; concentration(L-Ornithine) 0.005 M, specific enz. activity 1.667e-07 to 1.667e-06 katal l^-1, concentration(Carbamoyl phosphate) 0.005 M, Ki(L-Glutamine) 0.05 M
  - L-Ornithine + Carbamoyl phosphate => Phosphate + L-Citrulline; tissue liver; rate law Product inhibition; pH 7.72, 37 °C; concentration(L-Ornithine) 0.005 M, concentration(Carbamoyl phosphate) 0.005 M, specific enz. activity 1.667e-07 to 1.667e-06 katal l^-1, Ki(Phosphate) 0.00025 M
Rattus norvegicus: ornithine carbamoyltransferase (EC 2.1.3.3), Otc (P00481). Source: Ornithine transcarbamylase: steady-state kinetic properties (PMID 5003693).
  - Carbamoyl phosphate + L-Ornithine => Phosphate + L-Citrulline; tissue liver; inhibited by L-Norvaline; rate law Inhibition; pH 8, 15 °C; concentration(L-Ornithine) 5e-05 to 0.001 M, concentration(Carbamoyl phosphate) 5e-05 to 0.001 M, concentration(L-Norvaline) 0.0005 to 0.005 M, Ki(L-Norvaline) 3e-05 M
Saccharomyces cerevisiae: ornithine carbamoyltransferase (EC 2.1.3.3).
  - Carbamoyl phosphate + L-Ornithine => L-Citrulline + Phosphate; rate law Ordered Bi Bi; recombinant; pH 8, 30 °C; Km(Carbamoyl phosphate) 0.0001 M, Km(L-Ornithine) 0.0016 M, concentration(L-Ornithine) 0 to 0.02 M, concentration(Carbamoyl phosphate) 0 to 0.005 M
Salmonella typhimurium: ornithine carbamoyltransferase (EC 2.1.3.3), argI (Q08016). Source: Ornithine transcarbamylase from Salmonella typhimurium: purification, subunit composition, kinetic analysis, and immunological cross-reactivity (PMID 14923).
  - L-Ornithine + Carbamoyl phosphate => Phosphate + L-Citrulline; rate law Ordered Bi Bi; pH 8, 30 °C; Kd(Carbamoyl phosphate) 2.6e-05 M, concentration(L-Ornithine) 2.5e-05 to 0.003 M, Km(Carbamoyl phosphate) 5.7e-05 M, concentration(Carbamoyl phosphate) 5e-05 to 0.0002 M
  - L-Ornithine + Carbamoyl phosphate => Phosphate + L-Citrulline; rate law Ordered Bi Bi; pH 8, 30 °C; Km(L-Ornithine) 0.0002 M, concentration(Carbamoyl phosphate) 2e-05 to 0.0001 M, concentration(L-Ornithine) 4e-05 to 0.0002 M, Km(Carbamoyl phosphate) 5.3e-05 M

Reaction: L-Ornithine + Carbamoyl phosphate <-> Phosphate + L-Citrulline (SABIO-RK)